EC 4.2.3.6: trichodiene synthase (BRENDA)
Reaction: (2E,6E)-farnesyl diphosphate = trichodiene + diphosphate
Class: Lyases > Carbon-oxygen lyases > Acting on phosphates
Synonyms: EC 4.1.99.6, sesquiterpene cyclase, synthase, trichodiene, trans,trans-farnesyl-diphosphate sesquiterpenoid-lyase, tri5, trichodiene synthase, trichodiene synthetase
KEGG pathways: Sesquiterpenoid and triterpenoid biosynthesis
MetaCyc pathways: calonectrin biosynthesis

Hohn, T.M.; Vanmiddlesworth, F. Purification and characterization of the sesquiterpene cyclase trichodiene synthetase from Fusarium sporotrichioides (1986), Arch. Biochem. Biophys., 251, 756-761.
Organisms: Fusarium sporotrichioides
Natural substrates and products: (E,E)-farnesyl diphosphate -> trichodiene + diphosphate
Metals and ions: Mg2+ (required, optimum concentration: 1.0 mM, Km: 0.1 mM); Mn2+ (at 0.01 mM, can partially replace Mg2+, inhibition at higher concentration)
Inhibitors (-): farnesyl diphosphate analogs; Mn2+ (0.01 mM, can partially replace Mg2+, inhibition at higher concentration)
KM: 0.000065 mM for farnesyl diphosphate (30°C, pH 7.5)
Subunits: dimer (2 * 45000, SDS-PAGE)
Molecular weight: 45000 Da (2 * 45000, SDS-PAGE); 80000 Da (gel filtration)
pH optimum: 6.8-7.8
pH range: 6-8 (pH 6.0: about 40% of activity maximum, pH 8.0: about 70% of activity maximum)
Temperature optimum: 30 °C (assay at)

Cane, D.E.; Yang, G.; Xue, Q.; Shim, J.H. Trichodiene synthase. Substrate specificity and inhibition (1995), Biochemistry, 34, 2471-2479.
Organisms: Fusarium sporotrichioides
Protein: recombinant enzyme from Escherichia coli BL21 DE3/pZW03; native enzyme
Natural substrates and products: (E,E)-farnesyl diphosphate -> trichodiene + diphosphate
Substrates and products: (3R)-nerolidyl diphosphate -> ?; (Z,E)-farnesyl diphosphate -> ?
Inhibitors (-): 10-fluorofarnesyl diphosphate; farnesyl diphosphate analogs (10-fluorofarnesyl diphosphate is the most effective competitive inhibitor)
Ki: 0.000016 mM for 10-fluorofarnesyl diphosphate (pH 7.5)
KM: 0.000036 mM for (Z,E)-farnesyl diphosphate (pH 7.5); 0.000089 mM for (3R)-nerolidyl diphosphate (pH 7.5); 0.00009 mM for (E,E)-farnesyl diphosphate (pH 7.5)

Cane, D.E.; Shim, J.H.; Xue, Q.; Fitzsimons, B.C. Trichodiene synthase. Identification of active site residues by site-directed mutagenesis (1995), Biochemistry, 34, 2480-2488.
Organisms: Fusarium sambucinum, Fusarium sporotrichioides
Protein: recombinant enzyme from Escherichia coli BL21 DE3/pZW03; mutant C146A and C190A constructed by site-directed mutagenesis [Fusarium sporotrichioides]
Natural substrates and products: (E,E)-farnesyl diphosphate -> trichodiene + diphosphate [Fusarium sambucinum, Fusarium sporotrichioides]
Inhibitors (-): identification of active site residues by site-directed mutagenesis [Fusarium sporotrichioides]
Variants: C146A (complete loss of activity) [Fusarium sporotrichioides]; C190A (significantly reduced enzymatic activity) [Fusarium sporotrichioides]; hybrid of enzyme from both organisms, site directed mutagenesis of hybrid [Fusarium sambucinum, Fusarium sporotrichioides]

Cane, D.E.; Ha, H.J. Trichodiene biosynthesis and the enzymatic cyclization of nerolidyl pyrophosphate (1986), J. Am. Chem. Soc., 108, 3097-3099.
Organisms: Fusarium sporotrichioides, Trichothecium roseum
Reaction and mechanism: (2E,6E)-farnesyl diphosphate = trichodiene + diphosphate (mechanism) [Trichothecium roseum, Fusarium sporotrichioides]
Natural substrates and products: (E,E)-farnesyl diphosphate -> trichodiene + diphosphate [Trichothecium roseum, Fusarium sporotrichioides]
Substrates and products: (3R)-nerolidyl diphosphate -> ? [Trichothecium roseum, Fusarium sporotrichioides]; (E,E)-farnesyl diphosphate -> trichodiene + diphosphate (formation of trichodiene involves initial generation of (3R)-nerolidyl diphosphate) [Trichothecium roseum, Fusarium sporotrichioides]; (E,E)-farnesyl diphosphate -> trichodiene + diphosphate (which cyclizes via the anti-boat conformation) [Trichothecium roseum]; reaction proceeds via isomerization of farnesyl diphosphate to (3R)-nerolidyl diphosphate and further to trichodiene [Trichothecium roseum]

Cane, D.E.; Yang, G. Trichodiene syntase. Stereochemical studies of the cryptic allylic diphosphate isomerase activity using an anomalous substrate (1994), J. Org. Chem., 59, 5794-5798.
Organisms: Escherichia coli, Fusarium sporotrichioides
Protein: BL21 DE3 /pZW03 [Escherichia coli]
Reaction and mechanism: (2E,6E)-farnesyl diphosphate = trichodiene + diphosphate (mechanism) [Fusarium sporotrichioides]; (2E,6E)-farnesyl diphosphate = trichodiene + diphosphate (stereochemistry, mechanism) [Escherichia coli]
Natural substrates and products: (E,E)-farnesyl diphosphate -> trichodiene + diphosphate [Escherichia coli, Fusarium sporotrichioides]
Substrates and products: (7S)-6,7-dihydrofarnesyl diphosphate -> dihydrofarnesene isomers + (E)-6,7-dihydrofarnesol + (3S,7S)-6,7-dihydronerolidol [Escherichia coli, Fusarium sporotrichioides]; (E,E)-farnesyl diphosphate -> trichodiene + diphosphate (formation of trichodiene involves initial generation of (3R)-nerolidyl diphosphate) [Escherichia coli, Fusarium sporotrichioides]; reaction proceeds via isomerization of farnesyl diphosphate to (3R)-nerolidyl diphosphate and further to trichodiene [Escherichia coli]
Specific activity: 0.222 µmol/min/mg [Escherichia coli, Fusarium sporotrichioides]
Purification: BL21 DE3/pZW03 [Escherichia coli, Fusarium sporotrichioides]

Cane, D.E.; Pawlak, J.L.; Horak, R.M. Studies of the cryptic allylic pyrophosphate isomerase activity of trichodiene synthase using the anomalous substrate 6,7-dihydrofarnesyl pyrophosphate (1990), Biochemistry, 29, 5476-5490.
Organisms: Fusarium sporotrichioides
Reaction and mechanism: (2E,6E)-farnesyl diphosphate = trichodiene + diphosphate (mechanism)
Natural substrates and products: (E,E)-farnesyl diphosphate -> trichodiene + diphosphate
Substrates and products: (7S)-6,7-dihydrofarnesyl diphosphate -> dihydrofarnesene isomers + (E)-6,7-dihydrofarnesol + (3S,7S)-6,7-dihydronerolidol; (E,E)-farnesyl diphosphate -> trichodiene + diphosphate (formation of trichodiene involves initial generation of (3R)-nerolidyl diphosphate)
Inhibitors (-): (7R)-(E)-6,7-dihydrofarnesyl diphosphate; (7S)-(E)-6,7-dihydrofarnesyl diphosphate (modestly competitive)
Ki: 0.00022 mM for (7R)-(E)-6,7-dihydrofarnesyl diphosphate; 0.000395 mM for (7S)-(E)-6,7-dihydrofarnesyl diphosphate

Evans, R.; Hanson, J.R. Studies in terpenoid biosynthesis. Part XIV. Formation of the sesquiterpene trichodiene (1976), J. Chem. Soc. Perkin Trans. I, 1976, 326-329.
Organisms: Trichothecium roseum
Reaction and mechanism: (2E,6E)-farnesyl diphosphate = trichodiene + diphosphate (mechanism)
Natural substrates and products: (E,E)-farnesyl diphosphate -> trichodiene + diphosphate

Hohn, T.M.; Beremand, M.N. Regulation of trichodiene synthase in Fusarium sporotrichioides and Gibberella pulicaris (Fusarium sambucinum) (1989), Appl. Environ. Microbiol., 55, 1500-1503.
Organisms: Fusarium sambucinum, Fusarium sporotrichioides, Fusarium sporotrichioides NRLL 3299
Protein: R-6380, Fusarium sambucinum, regulation of enzyme [Fusarium sambucinum]; NRLL 3299 [Fusarium sporotrichioides, Fusarium sporotrichioides NRLL 3299]
Natural substrates and products: (E,E)-farnesyl diphosphate -> trichodiene + diphosphate [Fusarium sambucinum, Fusarium sporotrichioides, Fusarium sporotrichioides NRLL 3299]
Temperature optimum: 30 °C (assay at) [Fusarium sambucinum, Fusarium sporotrichioides]

Hohn, T.M.; Beremand, P.D. Isolation and nucleotide sequence of a sesquiterpene cyclase gene from the trichothecene-producing fungus Fusarium sporotrichioides (1989), Gene, 79, 131-138.
Organisms: Fusarium sporotrichioides
Natural substrates and products: (E,E)-farnesyl diphosphate -> trichodiene + diphosphate
Subunits: x * 43999, calculated from nucleotide sequence
Molecular weight: 43999 Da (x * 43999, calculated from nucleotide sequence)

Hohn, T.M.; Plattner, R.D. Expression of the trichodiene synthase gene of Fusarium sporotrichioides in Escherichia coli results in sesquiterpene production (1989), Arch. Biochem. Biophys., 275, 92-97.
Organisms: Fusarium sporotrichioides
Protein: expression in Escherichia coli
Natural substrates and products: (E,E)-farnesyl diphosphate -> trichodiene + diphosphate; involved in biosynthesis of trichothecene mycotoxins
Purification: expressed in Escherichia coli, partial

Hohn, T.M.; Ohlrogge, J.B. Expression of a fungal sesquiterpene cyclase in transgenic tobacco (1991), Plant Physiol., 97, 460-462.
Organisms: Fusarium sporotrichioides
Protein: expression in Nicotiana tabacum
Natural substrates and products: (E,E)-farnesyl diphosphate -> trichodiene + diphosphate
Source tissue: leaf
Subunits: x * 45000, SDS-PAGE
Molecular weight: 45000 Da (x * 45000, SDS-PAGE)

Cane, D.E.; Xue, Q. Trichodiene Synthase. Enzymic Formation of Multiple Sesquiterpenes by Alteration of the Cyclase Active Site (1996), J. Am. Chem. Soc., 118, 1563-1564.
Organisms: Fusarium sporotrichioides
Variants: D102E (mutation in substrate binding domain, mutant generates anomalous sesquiterpenes); D98E (mutation in substrate binding domain, mutant generates anomalous sesquiterpenes); D99E (mutation in substrate binding domain, mutant generates anomalous sesquiterpenes)
Application: biotechnology (mutants D98E, D99E, D102E generate varying proportions of anomalous sesquiterpenes)

Cane, D.E.; Chiu, H.T.; Liang, P.H.; Anderson, K.S. Pre-steady-state kinetic analysis of the trichodiene synthase reaction pathway (1997), Biochemistry, 36, 8332-8339.
Organisms: Fusarium sporotrichioides
Reaction and mechanism: (2E,6E)-farnesyl diphosphate = trichodiene + diphosphate (mechanism, kinetics, isomerization of farnesyl diphosphate to nerolidyl diphosphate is the rate limiting step)
KM: 0.000078 mM for farnesyl diphosphate (15°C, pH 7.8); 0.00009 mM for farnesyl diphosphate (30°C, pH 7.8); 0.000124 mM for farnesyl diphosphate (30°C, pH 7.8, mutant D101E)
Variants: D101E (Km-value for farneyl diphosphate: 124 nM)

Cane, D.E.; Xue, Q.; Fitzsimons, B.C. Trichodiene synthase. Probing the role of the highly conserved aspartate-rich region by site-directed mutagenesis (1996), Biochemistry, 35, 12369-12376.
Organisms: Fusarium sporotrichioides
Variants: D100E (mutant generates anomalous sesquiterpenes, proportion of anomalous products increases if enzyme is incubated in presence of Mn2+); D101E (mutant generates anomalous sesquiterpenes, proportion of anomalous products increases if enzyme is incubated in presence of Mn2+); D104E (mutant generates anomalous sesquiterpenes, proportion of anomalous products increases if enzyme is incubated in presence of Mn2+)

Cane, D.E.; Bowser, T.E. Trichodiene synthase: mechanism-based inhibition of a sesquiterpene cyclase (1999), Bioorg. Med. Chem. Lett., 9, 1127-1132.
Organisms: Fusarium sporotrichioides
Inhibitors (-): 10-cyclopropylidene farnesyl diphosphate (mechanism-based inhibitor)
Ki: 0.000663 mM for 10-cyclopropylidene farnesyl diphosphate

Rynkiewicz, M.J.; Cane, D.E.; Christianson, D.W. X-ray crystal structures of D100E trichodiene synthase and its pyrophosphate complex reveal the basis for terpene product diversity (2002), Biochemistry, 41, 1732-1741.
Organisms: Fusarium sporotrichioides
Protein: TRI5 (P13513)
Reaction and mechanism: (2E,6E)-farnesyl diphosphate = trichodiene + diphosphate (mechanism)
Variants: D100E (crystal structure)
Crystal structure: mutant D100E and its complex with diphosphate

Rynkiewicz, M.J.; Cane, D.E.; Christianson, D.W. Structure of trichodiene synthase from Fusarium sporotrichioides provides mechanistic inferences on the terpene cyclization cascade (2001), Proc. Natl. Acad. Sci. USA, 98, 13543-13548.
Organisms: Fusarium sporotrichioides
Protein: TRI5 (P13513)
Reaction and mechanism: (2E,6E)-farnesyl diphosphate = trichodiene + diphosphate (mechanism)
Crystal structure: recombinant enzyme, both unliganded and in complex with diphosphate

Vedula, L.S.; Cane, D.E.; Christianson, D.W. Role of arginine-304 in the diphosphate-triggered active site closure mechanism of trichodiene synthase (2005), Biochemistry, 44, 12719-12727.
Organisms: Fusarium sporotrichioides
Protein: TRI5 (P13513)
Metals and ions: Mg2+
Variants: R304K (mutant with significant loss in activity)
Crystal structure: X-ray crystal structures of mutant R304K and its complexes with diphosphate and aza analogues of the bisabolyl carbocation intermediate
Cloning: expression in Escherichia coli BL21

Vedula, L.S.; Rynkiewicz, M.J.; Pyun, H.J.; Coates, R.M.; Cane, D.E.; Christianson, D.W. Molecular recognition of the substrate diphosphate group governs product diversity in trichodiene synthase mutants (2005), Biochemistry, 44, 6153-6163.
Organisms: Fusarium sporotrichioides
Protein: TRI5 (P13513)
Variants: D100E (mutant with different binding of diphosphate); Y305F (mutant with few local variations in the active site)
Crystal structure: X-ray structures of the Y305F and D100E mutants and their complexes with diphosphate and aza analogues of the bisabolyl carbocation intermediate
Cloning: expression in Escherichia coli

Vedula, L.S.; Zhao, Y.; Coates, R.M.; Koyama, T.; Cane, D.E.; Christianson, D.W. Exploring biosynthetic diversity with trichodiene synthase (2007), Arch. Biochem. Biophys., 466, 260-266.
Organisms: Fusarium sporotrichioides
Natural substrates and products: trans,trans-farnesyl diphosphate -> trichodiene + diphosphate
Substrates and products: 2-fluorofarnesyl diphosphate -> ? (product: sesquiterpene mixture); 4-methylfarnesyl diphosphate -> ? (product: sesquiterpene mixture)
Metals and ions: Mg2+
Inhibitors (-): benzyl triethylammonium cation (BTAC alone does not inhibit the trichodiene synthase, 5-30 microM acts as a competitive inhibitor in the presence of 5-20 microM PPi); diphosphate (PPi)
Ki: 0.00049 mM for diphosphate; 0.0007 mM for diphosphate (apparent inhibition constant of PPi in the prensence of BTAC); 0.036 mM for benzyl triethylammonium cation (induced inhibition constant for BTAC in the presence of PPi)
Subunits: homodimer
Molecular weight: 89000 Da
pH optimum: 7.8 (activity assay)
Temperature optimum: 30 °C (activity assay)
Crystal structure: crystallized by the hanging drop vapor diffusion method, in complex with Mg2+, PPi, the benzyl triethylammonium cation, at a resolution of 2.85 A
Cloning: for expression in Escherichia coli BL21DE3 cells
Names used: trichodiene synthase

Vedula, L.S.; Jiang, J.; Zakharian, T.; Cane, D.E.; Christianson, D.W. Structural and mechanistic analysis of trichodiene synthase using site-directed mutagenesis: probing the catalytic function of tyrosine-295 and the asparagine-225/serine-229/glutamate-233-Mg2+B motif (2008), Arch. Biochem. Biophys., 469, 184-194.
Organisms: Fusarium sporotrichioides
Protein: TRI5 (P13513)
Natural substrates and products: trans,trans-farnesyl diphosphate -> trichodiene + diphosphate
Metals and ions: Mg2+
KM: 0.000069 mM for farnesyl diphosphate (mutant Y295F); 0.000078 mM for farnesyl diphosphate (wild-type); 0.000485 mM for farnesyl diphosphate (mutant N225D); 0.006 mM for farnesyl diphosphate (mutant S229T)
kcat: 0.005 s-1 for farnesyl diphosphate (mutant N225D); 0.015 s-1 for farnesyl diphosphate (mutant S229T); 0.111 s-1 for farnesyl diphosphate (mutant Y295F); 0.138 s-1 for farnesyl diphosphate (wild-type)
Variants: N225D (mutation in the fungal NSE motif, responsible for chelating Mg2+, mutant generates a different distribution of sesquiterpene products); N225D, S229T (mutation in the fungal NSE motif, responsible for chelating Mg2+, inactive mutant); S229T (mutation in the fungal NSE motif, responsible for chelating Mg2+, mutant generates a different distribution of sesquiterpene products); Y295F (mutation in the fungal NSE motif, responsible for chelating Mg2+, mutant generates a different distribution of sesquiterpene products)
Subunits: homodimer
Molecular weight: 89000 Da
pH optimum: 7.8 (activity assay)
Temperature optimum: 30 °C (activity assay)
Crystal structure: the structures of the mutants are solved at resolutions ranging from 2.1 to 2.7 A
Cloning: for expression in Escherichia coli BL21DE3 cells
Names used: trichodiene synthase

Cuzick, A.; Urban, M.; Hammond-Kosack, K. Fusarium graminearum gene deletion mutants map1 and tri5 reveal similarities and differences in the pathogenicity requirements to cause disease on Arabidopsis and wheat floral tissue (2008), New Phytol., 177, 990-1000.
Organisms: Fusarium graminearum, Fusarium graminearum PH-1
Protein: TRI5 (Q00909) (teleomorph Gibberella zeae) [Fusarium graminearum, Fusarium graminearum PH-1]
Natural substrates and products: trans,trans-farnesyl diphosphate -> trichodiene + diphosphate (the initial committing step into the trichothecene biosynthetic pathway, enzyme controls mycotoxin biosynthesis) [Fusarium graminearum, Fusarium graminearum PH-1]
Specific activity: both the wild-type PH-1 strain and the tri5 mutant exhibit full pathogenicity on Arabidopsis floral tissue [Fusarium graminearum]; tri5 mutants in strain PH-1 exhibit reduced virulence on wheat ears [Fusarium graminearum]; wild-type strain inoculations cause high levels of disease in both plant species and significant deoxynivalenol mycotoxin production. The tri5 mutant unable to produce deoxynivalenol mycotoxin exhibits reduced pathogenicity on wheat ears, causing only discrete eye-shaped lesions on spikelets which failed to infect the rachis. The tri5 mutant retains full pathogenicity on Arabidopsis floral tissue [Fusarium graminearum]
Cloning: TRI5 gene is deleted using the split-marker technique, tri5 mutant shows reduced virulence when inoculated into wheat florets [Fusarium graminearum]
Names used: trichodiene synthase [Fusarium graminearum]

Ilgen, P.; Hadeler, B.; Maier, F.J.; Schaefer, W. Developing kernel and rachis node induce the trichothecene pathway of Fusarium graminearum during wheat head infection (2009), Mol. Plant Microbe Interact., 22, 899-908.
Organisms: Fusarium graminearum
Names used: tri5; trichodiene synthase

Koster, B.; Wong, B.; Straus, N.; Malloch, D. A multi-gene phylogeny for Stachybotrys evidences lack of trichodiene synthase (tri5) gene for isolates of one of three intrageneric lineages (2009), Mycol. Res., 113, 877-886.
Organisms: Fusarium sporotrichioides, Fusarium sporotrichioides UAMH 5334, Memnoniella dichroa, Memnoniella dichroa UAMH 7748, Memnoniella echinata, Memnoniella echinata CBS 304.54, Memnoniella echinata UAMH 3195, Paramyrothecium roridum, Paramyrothecium roridum UAMH 1369, Stachybotrys cylindrospora, Stachybotrys cylindrospora CBS 203.61, Stachybotrys cylindrospora UAMH 7122, Stachybotrys kampalensis, Stachybotrys kampalensis CBS 388.73, Stachybotrys kampalensis UAMH 7746, Stachybotrys microspora, Stachybotrys microspora CBS 186.79, Stachybotrys microspora UAMH 7747, Trichothecium roseum, Trichothecium roseum DAOM 57205, Trichothecium roseum UAMH 7839
Protein: tri5 (D0FL92) (UAMH 5334) [Fusarium sporotrichioides, Fusarium sporotrichioides UAMH 5334]; tri5 (D0FL91) (UAMH 7748) [Memnoniella dichroa, Memnoniella dichroa UAMH 7748]; tri5 (D0FL85) (tri5 (D0FL85): CBS 304.54; tri5 (D0FL85): UAMH 3195) [Memnoniella echinata]; tri5 (D0FL85) (CBS 304.54) [Memnoniella echinata CBS 304.54]; tri5 (D0FL85) (UAMH 3195) [Memnoniella echinata UAMH 3195]; tri5 (D0FL95) (UAMH 1369) [Paramyrothecium roridum, Paramyrothecium roridum UAMH 1369]; tri5 (D0FL84), tri5 (D0FL88) (tri5 (D0FL84): CBS 203.61; tri5 (D0FL88): UAMH 7122) [Stachybotrys cylindrospora]; tri5 (D0FL84) (CBS 203.61) [Stachybotrys cylindrospora CBS 203.61]; tri5 (D0FL88) (UAMH 7122) [Stachybotrys cylindrospora UAMH 7122]; tri5 (D0FL86), tri5 (D0FL89) (tri5 (D0FL86): CBS 388.73; tri5 (D0FL89): UAMH 7746) [Stachybotrys kampalensis]; tri5 (D0FL86) (CBS 388.73) [Stachybotrys kampalensis CBS 388.73]; tri5 (D0FL89) (UAMH 7746) [Stachybotrys kampalensis UAMH 7746]; tri5 (D0FL83), tri5 (D0FL90) (tri5 (D0FL83): CBS 186.79; tri5 (D0FL90): UAMH 7747) [Stachybotrys microspora]; tri5 (D0FL83) (CBS 186.79) [Stachybotrys microspora CBS 186.79]; tri5 (D0FL90) (UAMH 7747) [Stachybotrys microspora UAMH 7747]; tri5 (D0FL93) (tri5 (D0FL93): DAOM 57205; tri5 (D0FL93): UAMH 7839) [Trichothecium roseum]; tri5 (D0FL93) (DAOM 57205) [Trichothecium roseum DAOM 57205]; tri5 (D0FL93) (UAMH 7839) [Trichothecium roseum UAMH 7839]
Names used: trichodiene synthase [Stachybotrys microspora, Fusarium sporotrichioides, Paramyrothecium roridum, Trichothecium roseum, Stachybotrys cylindrospora, Memnoniella dichroa, Memnoniella echinata, Stachybotrys kampalensis]

Hong, Y.J.; Tantillo, D.J. Modes of inactivation of trichodiene synthase by a cyclopropane-containing farnesyldiphosphate analog (2009), Org. Biomol. Chem., 7, 4101-4109.
Organisms: Fusarium sporotrichioides
Substrates and products: (2E,6E)-farnesyl diphosphate -> trichodiene + diphosphate
Names used: trichodiene synthase

Tijerino, A.; Cardoza, R.E.; Moraga, J.; Malmierca, M.G.; Vicente, F.; Aleu, J.; Collado, I.G.; Gutierrez, S.; Monte, E.; Hermosa, R. Overexpression of the trichodiene synthase gene tri5 increases trichodermin production and antimicrobial activity in Trichoderma brevicompactum (2011), Fungal Genet. Biol., 48, 285-296.
Organisms: Trichoderma brevicompactum, Trichoderma brevicompactum IBT40841
Protein: F4MJM0 [Trichoderma brevicompactum, Trichoderma brevicompactum IBT40841]
Function: physiological function (tri5 overexpression leads to an increased production of trichodermin and tyrosol. Of these, only trichodermin has antifungal activity against Saccharomyces cerevisiae, Kluyveromyces marxianus, Candida albicans, Candida glabrata, Candida tropicalis and Aspergillus fumigatus) [Trichoderma brevicompactum]
Expression: down-regulated (tri5 repression is observed in cultures supplemented with the antioxidants ferulic acid and tyrosol) [Trichoderma brevicompactum]; up-regulated (expression is up-regulated in media with glucose, H2O2 or glycerol) [Trichoderma brevicompactum]
Cloning: homologous overexpression in Trichoderma Brevicompactum [Trichoderma brevicompactum]
Names used: tri5 [Trichoderma brevicompactum]

Dickschat, J.S.; Brock, N.L.; Citron, C.A.; Tudzynski, B. Biosynthesis of sesquiterpenes by the fungus Fusarium verticillioides (2011), ChemBioChem, 12, 2088-2095.
Organisms: Fusarium verticillioides, Fusarium verticillioides NRRL 20956
Substrates and products: (2E,6E)-farnesyl diphosphate -> trichodiene + diphosphate (product: biosynthesis occurs via the (R)-bisabolyl cation to the (S)-cuprenyl cation by a 1,5-proton transfer. This conversion proceeds via a 7Si,11Re cyclisation and without exchange of the migrating proton. Side products (-)-alpha-cedrene, (+)-beta-cedrene, and (+)-alpha-funebrene found in Fusarium verticillioides can originate via the (R)-bisabolyl cation) [Fusarium verticillioides, Fusarium verticillioides NRRL 20956]

Malmierca, M.; Mccormick, S.; Cardoza, R.; Alexander, N.; Monte, E.; Gutierrez, S. Production of trichodiene by Trichoderma harzianum alters the perception of this biocontrol strain by plants and antagonized fungi (2015), Environ. Microbiol., 17, 2628-2646.
Organisms: Trichoderma harzianum
Protein: TRI5 (Q6A1B7)
Function: physiological function (expression of enzyme gene tri5 in the biocontrol strain Trichoderma harzianum CECT 2413 results in production of trichodiene in parallel with a reduction of ergosterol biosynthesis and an increase in the level of squalene. Transformants expressing tri5 display low chitinase activity and induced expression of Botrytis cinerea BOT genes, although their total antagonistic potential against phytopathogenic fungi is not reduced. Volatile organic compounds released by the tri5-transformant induce expression of tomato defence genes related to salicylic acid, and trichodiene itself strongly induces the expression of salicylic acid-responsive genes and reduces the development of lateral roots)
Cloning: expresssion in Trichoderma harzianum CECT 2413
Names used: tri5

Burkhardt, I.; Dickschat, J.S. The absolute configuration of isochamigrene new insights into the cyclisation mechanism of trichodiene synthase (2018), Chem. Commun. (Camb.), 54, 3540-3542 .
Organisms: Fusarium sporotrichioides, Fusarium sporotrichioides DSM 62425
Natural substrates and products: (2E,6E)-farnesyl diphosphate -> trichodiene + diphosphate + isochamigrene [Fusarium sporotrichioides, Fusarium sporotrichioides DSM 62425]

Kumari, I.; Chaudhary, N.; Sandhu, P.; Ahmed, M.; Akhter, Y. Structural and mechanistic analysis of engineered trichodiene synthase enzymes from Trichoderma harzianum towards higher catalytic activities empowering sustainable agriculture (2016), J. Biomol. Struct. Dyn., 34, 1176-1189 .
Organisms: Trichoderma harzianum
Natural substrates and products: (2E,6E)-farnesyl diphosphate -> trichodiene + diphosphate
Variants: D109E (the mutant with increased activity shows more stability than the wild type enzyme, an increased number of electrostatic interactions and better binding energies with the ligand); D109E/D248Y (the mutant with increased activity shows more stability than the wild type enzyme, an increased number of electrostatic interactions and better binding energies with the ligand); D248Y (the mutant with increased activity shows more stability than the wild type enzyme, an increased number of electrostatic interactions and better binding energies with the ligand)
Names used: tri5

Maeda, K.; Nakajima, Y.; Motoyama, T.; Kondoh, Y.; Kawamura, T.; Kanamaru, K.; Ohsato, S.; Nishiuchi, T.; Yoshida, M.; Osada, H.; Kobayashi, T.; Kimura, M. Identification of a trichothecene production inhibitor by chemical array and library screening using trichodiene synthase as a target protein (2017), Pestic. Biochem. Physiol., 138, 1-7 .
Organisms: Fusarium graminearum, Fusarium graminearum JCM9873
Natural substrates and products: (2E,6E)-farnesyl diphosphate -> trichodiene + diphosphate [Fusarium graminearum, Fusarium graminearum JCM9873]
Inhibitors (-): 1-[([(Z)-[(3Z)-20-oxopregn-4-en-3-ylidene]amino]oxy)acetyl]proline (40.3% inhibition at 0.0187 mM) [Fusarium graminearum]; 2-([(Z)-[(3Z)-17-hydroxy-20-oxopregn-4-en-3-ylidene]amino]oxy)-N-[2-(4-hydroxyphenyl)ethyl]acetamide (45% inhibition at 0.0187 mM) [Fusarium graminearum]; 3-(1H-indol-2-yl)-N-[([(Z)-[(3Z)-20-oxopregn-4-en-3-ylidene]amino]oxy)acetyl]alanine (67.8% inhibition at 0.0187 mM) [Fusarium graminearum]; 3-phenyl-4-[2-([(Z)-[(3Z)-11,17,21-trihydroxy-20-oxopregn-4-en-3-ylidene]amino]oxy)acetamido]butanoic acid (26.7% inhibition at 0.0187 mM) [Fusarium graminearum]; 4-[2-([(Z)-[(3Z)-17-hydroxy-20-oxopregn-4-en-3-ylidene]amino]oxy)acetamido]-3-phenylbutanoic acid (12.2% inhibition at 0.0187 mM) [Fusarium graminearum]; beta-hydroxy-N-[([(Z)-[(3Z,17alpha)-17-hydroxypregn-4-en-20-yn-3-ylidene]amino]oxy)acetyl]phenylalanine (21.1% inhibition at 0.0187 mM) [Fusarium graminearum]; ethyl beta-hydroxy-N-[([(Z)-[(3Z)-17-hydroxy-20-oxopregn-4-en-3-ylidene]amino]oxy)acetyl]phenylalaninate (25.3% inhibition at 0.0187 mM) [Fusarium graminearum]; methyl 1-[([(Z)-[(3Z)-20-oxopregn-4-en-3-ylidene]amino]oxy)acetyl]prolinate (70.5% inhibition at 0.0187 mM) [Fusarium graminearum]; methyl N-[([(Z)-[(3Z)-11,17,21-trihydroxy-20-oxopregn-4-en-3-ylidene]amino]oxy)acetyl]phenylalaninate (21.6% inhibition at 0.0187 mM) [Fusarium graminearum]; methyl N-[([(Z)-[(3Z)-11,17,21-trihydroxy-20-oxopregn-4-en-3-ylidene]amino]oxy)acetyl]tyrosinate (22.6% inhibition at 0.0187 mM) [Fusarium graminearum]; methyl N-[([(Z)-[(3Z)-17-hydroxyandrost-4-en-3-ylidene]amino]oxy)acetyl]phenylalaninate (53.2% inhibition at 0.0187 mM) [Fusarium graminearum]; methyl N-[([(Z)-[(3Z)-17-hydroxypregn-4-en-20-yn-3-ylidene]amino]oxy)acetyl]phenylalaninate (66.3% inhibition at 0.0187 mM) [Fusarium graminearum]; N-[(3,4-dihydroxyphenyl)methyl]-2-([(Z)-[(3Z)-20-oxopregn-4-en-3-ylidene]amino]oxy)acetamide (70.6% inhibition at 0.0187 mM) [Fusarium graminearum]; N-[([(Z)-[(3Z)-17-hydroxy-20-oxopregn-4-en-3-ylidene]amino]oxy)acetyl]-3-(1H-indol-2-yl)alanine (61.8% inhibition at 0.0187 mM) [Fusarium graminearum]; N-[([(Z)-[(3Z)-17-hydroxy-20-oxopregn-4-en-3-ylidene]amino]oxy)acetyl]glycine (59.5% inhibition at 0.0187 mM) [Fusarium graminearum]; N-[([(Z)-[(3Z)-17-hydroxy-20-oxopregn-4-en-3-ylidene]amino]oxy)acetyl]valine (49% inhibition at 0.0187 mM) [Fusarium graminearum]; N-[([(Z)-[(3Z)-20-oxopregn-4-en-3-ylidene]amino]oxy)acetyl]isoleucine (54.8% inhibition at 0.0187 mM) [Fusarium graminearum]; N-[([(Z)-[(3Z)-20-oxopregn-4-en-3-ylidene]amino]oxy)acetyl]phenylalanine (39% inhibition at 0.0187 mM) [Fusarium graminearum]; N-[([(Z)-[(3Z)-20-oxopregn-4-en-3-ylidene]amino]oxy)acetyl]serine (44.5% inhibition at 0.0187 mM) [Fusarium graminearum]; N-[2-(4-hydroxyphenyl)ethyl]-2-([(Z)-[(3Z)-20-oxopregn-4-en-3-ylidene]amino]oxy)acetamide (58.4% inhibition at 0.0187 mM) [Fusarium graminearum]; N2-[([(Z)-[(3Z)-17-hydroxy-20-oxopregn-4-en-3-ylidene]amino]oxy)acetyl]asparagine (54.3% inhibition at 0.0187 mM) [Fusarium graminearum]; NPD10133 [Fusarium graminearum]; NPD10137 [Fusarium graminearum]; NPD10138 [Fusarium graminearum]; NPD10465 [Fusarium graminearum]; NPD10467 [Fusarium graminearum]; NPD10474 [Fusarium graminearum]; NPD10852 [Fusarium graminearum]; NPD11144 [Fusarium graminearum]; NPD1260 [Fusarium graminearum]; NPD13120 [Fusarium graminearum]; NPD1356 [Fusarium graminearum]; NPD2161 [Fusarium graminearum]; NPD2246 [Fusarium graminearum]; NPD2364 [Fusarium graminearum]; NPD3 [Fusarium graminearum]; NPD3187 [Fusarium graminearum]; NPD352 [Fusarium graminearum]; NPD520 [Fusarium graminearum]; NPD553 [Fusarium graminearum]
KM: 0.0056 mM for (2E,6E)-farnesyl diphosphate (at pH 8.0 and 30°C) [Fusarium graminearum]
kcat: 0.16 s-1 for (2E,6E)-farnesyl diphosphate (at pH 8.0 and 30°C) [Fusarium graminearum]
Subunits: monomer (1 * 44000, SDS-PAGE) [Fusarium graminearum]
Molecular weight: 46000 Da (gel filtration) [Fusarium graminearum]
Cloning: expressed in Escherichia coli BL21(DE3) cells [Fusarium graminearum]
Purification: cobalt ion-charged HisTALON column chromatography, Mono Q column chromatography, and Superdex 75 gel filtration [Fusarium graminearum]
Names used: TDN synthase [Fusarium graminearum]; tri5 [Fusarium graminearum]